MNXR115646: biotin-methylmalonyl coenzyme A carboxyltransferase synthetase

Reaction: diphosphate + a holo-[methylmalonyl-CoA:pyruvate carboxytransferase] + AMP = Apo-[methylmalonyl-CoA:pyruvate carboxytransferase] + biotin + ATP
Not balanced or not checked.
Compounds:
- diphosphate (MNXM11; chebi:33019), HO7P2, charge -3, SMILES [H]OP(=O)([O-])OP(=O)([O-])[O-]
- a holo-[methylmalonyl-CoA:pyruvate carboxytransferase] (MNXM167929; metacycM:holo-Transcarboxylases)
- AMP (MNXM728294; chebi:456215), C10H12N5O7P, charge -2, SMILES NC1=NC=NC2=C1N=CN2[C@@H]1O[C@H](COP(=O)([O-])[O-])[C@@H](O)[C@H]1O
- Apo-[methylmalonyl-CoA:pyruvate carboxytransferase] (MNXM16122; keggC:C04736), C7H13N3O2*2, charge 0, SMILES [*]NC(=O)[C@H](CCCCN)NC([*])=O
- biotin (MNXM304; chebi:57586), C10H15N2O3S, charge -1, SMILES O=C([O-])CCCC[C@@H]1SC[C@@H]2NC(=O)N[C@@H]21
- ATP (MNXM3; chebi:30616), C10H12N5O13P3, charge -4, SMILES NC1=NC=NC2=C1N=CN2[C@@H]1O[C@H](COP(=O)([O-])OP(=O)([O-])OP(=O)([O-])[O-])[C@@H](O)[C@H]1O
EC numbers: 6.3.4.9 (biotin--[methylmalonyl-CoA-carboxytransferase] ligase)

The same reaction in each source database:
- MetaCyc 6.3.4.9-RXN: an apo-[methylmalonyl-CoA:pyruvate carboxytransferase] + biotin + ATP => a holo-[methylmalonyl-CoA:pyruvate carboxytransferase] + diphosphate + AMP
- ModelSEED rxn19012 (biotin-methylmalonyl coenzyme A carboxyltransferase synthetase; 6.3.4.9-RXN.c; biotin-[methylmalonyl-CoA-carboxyltransferase] ligase; biotin-[methylmalonyl-CoA-carboxyltransferase] synthetase; biotin-[methylmalonyl-CoA-carboxytransferase] ligase; biotin-transcarboxylase synthetase; biotin:apo[methylmalonyl-CoA:pyruvate carboxyltransferase] ligase (AMP-forming); biotin:apo[methylmalonyl-CoA:pyruvate carboxytransferase] ligase (AMP-forming); methylmalonyl coenzyme A holotranscarboxylase synthetase): ATP + BIOT + apo-Transcarboxylases = PPi + AMP + holo-Transcarboxylases
